HCMV envelope protein US28
KEGG ortholog K22781
Symbol: US28

## Pathways
Viral protein interaction with cytokine and cytokine receptor (map04061)
Human cytomegalovirus infection (map05163)

## Networks
Human cytomegalovirus (HCMV) (nt06167)
Chemokine signaling (nt06533)
HCMV US28 to GNB/G-PI3K-NFKB signaling pathway (N00400)
HCMV US28 to GNAQ-PLCB/G-calcineurin signaling pathway (N00402)
HCMV US28 to GNAI-AC-PKA signaling pathway (N00404)
HCMV US28 to GNA12/13-Rho signaling pathway (N00406)

## Functional classification
KEGG Orthology (KO) > Brite Hierarchies > Viral protein families > Viral proteins
Viral proteins > dsDNA viruses > Human cytomegalovirus (Human herpesvirus 5)
Viral network perturbations [br03223.html] > Cytokine-cytokine receptor interaction

## References
de Wit RH et al. Human cytomegalovirus encoded chemokine receptor US28 activates the HIF-1alpha/PKM2 axis in glioblastoma cells. Oncotarget 7:67966-67985 (2016) doi:10.18632/oncotarget.11817
